Acetylcholinesterase (AchE) Inhibition leads to Increased Muscarinic Acetylcholine Receptors
Key event relationship 3430, AOP-Wiki
Upstream event: Acetylcholinesterase (AchE) Inhibition
Downstream event: Increased Muscarinic Acetylcholine Receptors

Part of:
- Inhibition of acetylcholinesterase (AChE) leading to arrhythmias (AOP 559)